Tetrahydrofolate interconversion in Solanum tuberosum (Potato)

Class: One-carbon metabolism

Member: Serine hydroxymethyltransferase, mitochondrial, UniProt P50433, EC 2.1.2.1
  (6R)-5,10-methylene-5,6,7,8-tetrahydrofolate + glycine + H2O = (6S)-5,6,7,8-tetrahydrofolate + L-serine [RHEA:15481]
  Cofactors: pyridoxal 5'-phosphate
  Location: Mitochondrion
  Function: Catalyzes the interconversion of serine and glycine.
